# FZD6 (frizzled class receptor 6)

Organism: Homo sapiens
Source: PhosphoSitePlus regulatory sites

Modified sites with a known effect (1):
- S648 phosphorylation: SVSESARsEGRISPK | function: intracellular localization | note: localized in the plasma membrane | PMID 30309985

Protein type: GPCR, Fz/Smo family; Membrane protein, integral; Membrane protein, multi-pass; Receptor, GPCR
UniProt: O60353
